Recon3D: Transport, extracellular (part 1 of 22)
Organism: Homo sapiens
2851 reactions and 317 genes.

1. 24, 25-Dihydroxyvitamin D2 Transport from Cytoplasm
   24R,25-Dihyoxyvitamin D2 [cytosol] => 24R,25-Dihyoxyvitamin D2 [extracellular space]

2. 24, 25-Dihydroxyvitamin D3 Transport from Cytoplasm
   (24R)-24,25-Dihydroxycalciol [cytosol] => (24R)-24,25-Dihydroxycalciol [extracellular space]

3. Transport of Xenobiotic
   2-Hydroxy-4-Nitrophenolate [extracellular space] <=> 2-Hydroxy-4-Nitrophenolate [cytosol]
   Note: unknown mechanism, related cyp P450 metabolism reactions NJ. Steriods transported by free diffusion

4. 2-Methylcitrate Transport via Diffusion
   2-Methylcitrate [cytosol] <=> 2-Methylcitrate [extracellular space]
   Evidence: PMID 426765

5. 3, 4-Dihydroxyphenylethyleneglycol Transport (Diffusion)
   3,4-Dihydroxyphenylethyleneglycol [cytosol] <=> 3,4-Dihydroxyphenylethyleneglycol [extracellular space]
   Evidence: PMID 7473774

6. 3, 4-Dihydroxy-L-Phenylalanine Transport
   L-Dopa [extracellular space] <=> L-Dopa [cytosol]
   Genes: SLC16A10
   Evidence: PMID 11827462

7. 3Mlda Extracellular Transport via Diffusion
   3-Methylimidazoleacetic Acid [cytosol] <=> 3-Methylimidazoleacetic Acid [extracellular space]
   Evidence: PMID 11411609

8. Transport of Xenobiotic
   4-Hydroxy Debrisoquine [extracellular space] <=> 4-Hydroxy Debrisoquine [cytosol]
   Note: unknown mechanism, related cyp P450 metabolism reactions NJ

9. 4-Methylpentanal Transport
   4-Methylpentanal [cytosol] <=> 4-Methylpentanal [extracellular space]
   Evidence: PMID 8428987

10. Transport of Xenobiotic
   4-Hydroxy Tolbutamide [extracellular space] <=> 4-Hydroxy Tolbutamide [cytosol]
   Note: unknown mechanism, related cyp P450 metabolism reactions NJ

11. Transport of Xenobiotic
   4-Nitrophenyl Sulfate [extracellular space] <=> 4-Nitrophenyl Sulfate [cytosol]
   Evidence: PMID 9344226
   Note: unknown mechanism, related cyp P450 metabolism reactions NJ. Biochemical, Rat

12. Transport of Xenobiotic
   4-Nitrophenolate [extracellular space] <=> 4-Nitrophenolate [cytosol]
   Evidence: PMID 8385949, 9219629
   Note: unknown mechanism, related cyp P450 metabolism reactions NJ. Physiological, Rat

13. 4-Pyridoxal Secretion
   H2O [cytosol] + ATP [cytosol] + 4-Pyridoxate [cytosol] => H+ [cytosol] + ADP [cytosol] + Orthophosphate [cytosol] + 4-Pyridoxate [extracellular space]
   Evidence: PMID 6380540
   Note: IT Reaction correct??? (active transport)

14. Glucuronidated Compound Transport
   H2O [cytosol] + ATP [cytosol] + 5Alpha-Dihydrotestosterone Glucuronide [cytosol] => H+ [cytosol] + ADP [cytosol] + Orthophosphate [cytosol] + 5Alpha-Dihydrotestosterone Glucuronide [extracellular space]
   Genes: ABCC1
   Note: presumed MDR transporter NJ. Physiological

15. Sulfonated Testosterone Transport
   5Alpha-Dihydrotestosterone Sulfate [cytosol] <=> 5Alpha-Dihydrotestosterone Sulfate [extracellular space]
   Note: unknown mechanism - presumed excretion of sulfonated testosterone NJ

16. 5 Alpha Dihydrotesterone Transport
   17Beta-Hydroxy-5Alpha-Androstan-3-One [extracellular space] <=> 17Beta-Hydroxy-5Alpha-Androstan-3-One [cytosol]
   Evidence: PMID 12770731
   Note: specific mechanism not known, proton dependence for trans-mit transport has been suggested, however directionality and stoichiometry has not yet been elucidated. see PMID: 12770731 and others NJ

17. 5-Formyltetrahydrofolate Transport via Anion Exchange
   H2O [cytosol] + 5-Formyltetrahydrofolate [extracellular space] <=> H2O [extracellular space] + 5-Formyltetrahydrofolate [cytosol]
   Genes: SLC19A1 or SLC19A1
   Evidence: PMID 11375437, 14770311

18. Transport of Xenobiotic
   5-Hydroxy Omeprazole [extracellular space] <=> 5-Hydroxy Omeprazole [cytosol]
   Note: unknown mechanism, related cyp P450 metabolism reactions NJ

19. 5-Hydroxy-L-Tryptophan Secretion via Secretory Vesicle (ATP Driven), EC 1.13.11.52
   H2O [cytosol] + ATP [cytosol] + 5-Hydroxy-L-Tryptophan [cytosol] => H+ [cytosol] + ADP [cytosol] + Orthophosphate [cytosol] + 5-Hydroxy-L-Tryptophan [extracellular space]
   Genes: SLC18A1 or SLC18A2
   Evidence: PMID 12827358, 15383652
   Note: SAB This reaction represents the ATP driven secretion of 5htrp from the cell.  It leaves out the vesicle because that is not a compartment.  ATP:H ratio is assumed as 1:3 for vacuolar ATPase and substrate:h ratio is 1:2.  This gives a 3:2 ratio for substrate:ATP

20. Hydroxylated Testosterone Transport
   6-Beta-Hydroxy Testosterone [cytosol] <=> 6-Beta-Hydroxy Testosterone [extracellular space]
   Note: unknown mechanism, inactivated testosterone needs to be exported NJ

21. L-Arabinitol Transport via Passive Diffusion
   L-Arabinitol [cytosol] => L-Arabinitol [extracellular space]
   Evidence: PMID 15234337

22. Acetyl Coenzyme A Transport
   Acetyl Coenzyme A [cytosol] <=> Acetyl Coenzyme A [Golgi apparatus]
   Genes: SLC33A1
   Evidence: PMID 12739170
   Note: transport between cytosol and Golgi/ER presumed presumed facilitated transport, but unknown co-substrates, see PMID: 12739170, Hirabayashi et al NJ

23. Acetone Transport via Proton Symport
   H+ [extracellular space] + Acetone [extracellular space] <=> H+ [cytosol] + Acetone [cytosol]
   Genes: SLC16A1 or SLC16A3 or SLC16A7
   Evidence: PMID 10510291, 11101640, 12739169, 7835905, 8476015, 9425115, 9508842, 9649795, 9786900, 9824713

24. Blood Group Intracellular Transport
   Type Iiia Glycolipid [extracellular space] <=> Type Iiia Glycolipid [cytosol]
   Note: unknown mechanism, however these blood groups need to make it to the extracellular surface of cells NJ

25. Blood Group Intracellular Transport
   Type Iiiab [extracellular space] <=> Type Iiiab [cytosol]
   Note: unknown mechanism, however these blood groups need to make it to the extracellular surface of cells NJ

26. Acn13Acngalgbside Hs Transport
   Sialyl-(1,3)-Sialyl-(2,6)-Galactosylgloboside [cytosol] <=> Sialyl-(1,3)-Sialyl-(2,6)-Galactosylgloboside [extracellular space]
   Evidence: PMID 8206147
   Note: unknown mechanism for transport - intracellular transport occurs, most details are unknown - see for example Varki glycobiology text or numerous reviews (PMID: 8206147) - extracellular transport is also made available since metabolites can get to outer plasma membrane NJ

27. Acn23Acngalgbside Transport
   Salyl-(2,3)-Sialyl-(2,6)-Galactosylgloboside [cytosol] <=> Salyl-(2,3)-Sialyl-(2,6)-Galactosylgloboside [extracellular space]
   Evidence: PMID 8206147
   Note: unknown mechanism for transport - intracellular transport occurs, most details are unknown - see for example Varki glycobiology text or numerous reviews (PMID: 8206147) - extracellular transport is also made available since metabolites can get to outer plasma membrane NJ

28. Blood Group Intracellular Transport
   3',8'-LD1 [extracellular space] <=> 3',8'-LD1 [cytosol]
   Note: unknown mechanism, however these blood groups need to make it to the extracellular surface of cells NJ

29. Acnacngalgbside Hs Transport
   Disialyl-Galactosylgloboside [cytosol] <=> Disialyl-Galactosylgloboside [extracellular space]
   Evidence: PMID 8206147
   Note: unknown mechanism for transport - intracellular transport occurs, most details are unknown - see for example Varki glycobiology text or numerous reviews (PMID: 8206147) - extracellular transport is also made available since metabolites can get to outer plasma membrane NJ

30. Blood Group Intracellular Transport
   Vi3Neuac-Nlc6Cer [extracellular space] <=> Vi3Neuac-Nlc6Cer [cytosol]
   Note: unknown mechanism, however these blood groups need to make it to the extracellular surface of cells NJ

31. Adenine Reversible Transport, Cytosol
   Adenine [extracellular space] <=> Adenine [cytosol]
   Genes: SLC29A2
   Evidence: PMID 12006583, 12838422

32. Adenosine Faciliated Transport in Cytosol
   Adenosine [extracellular space] <=> Adenosine [cytosol]
   Genes: SLC29A2 or SLC29A1
   Evidence: PMID 10722669, 12838422

33. Adenosine Transport Cnt3
   H+ [extracellular space] + Adenosine [extracellular space] <=> H+ [cytosol] + Adenosine [cytosol]
   Genes: SLC28A3 or SLC29A4

34. Adenosine Transport (Na/Adn Symport)
   Sodium [extracellular space] + Adenosine [extracellular space] => Sodium [cytosol] + Adenosine [cytosol]
   Genes: SLC28A1 or SLC28A1 or SLC28A3 or SLC28A2
   Evidence: PMID 12856181

35. Transport of Xenobiotic
   Aflatoxin B1 [extracellular space] <=> Aflatoxin B1 [cytosol]
   Note: unknown mechanism, related cyp P450 metabolism reactions NJ

36. Glucuronidated Compound Transport, EC 2.6.1.44
   H2O [cytosol] + ATP [cytosol] + 3Alpha-Hydroxy-5Beta-Androstan-17-One 3-Glucosiduronic Acid [cytosol] => H+ [cytosol] + ADP [cytosol] + Orthophosphate [cytosol] + 3Alpha-Hydroxy-5Beta-Androstan-17-One 3-Glucosiduronic Acid [extracellular space]
   Genes: ABCC1
   Note: for MDR transport NJ

37. Aldosterone Transport
   Aldosterone [cytosol] <=> Aldosterone [extracellular space]
   Note: specific mechanism not known NJ

38. Glucuronidated Compound Transport, EC 3.2.1.1
   H2O [cytosol] + ATP [cytosol] + Androsterone 3-Glucosiduronic Acid [cytosol] => H+ [cytosol] + ADP [cytosol] + Orthophosphate [cytosol] + Androsterone 3-Glucosiduronic Acid [extracellular space]
   Genes: ABCC1
   Note: for MDR transport mechanism NJ

39. Androsterone Transport
   Androsterone [extracellular space] <=> Androsterone [cytosol]
   Evidence: PMID 12770731
   Note: specific mechanism not known, proton dependence for trans-mit transport has been suggested, however directionality and stoichiometry has not yet been elucidated. see PMID: 12770731 and others NJ

40. Transport of Antipyrine
   Antipyrine [extracellular space] <=> Antipyrine [cytosol]
   Note: unknown mechanism, related cyp P450 metabolism reactions NJ

41. Transport of Alpha-Pinene Oxide
   Alpha-Pinene Oxide [extracellular space] <=> Alpha-Pinene Oxide [cytosol]
   Note: unknown mechanism, xenobiotic transport (original and metabolized) NJ

42. Transport of (+)-Alpha-Pinene
   (+)-Alpha-Pinene [extracellular space] <=> (+)-Alpha-Pinene [cytosol]
   Note: unknown mechanism, xenobiotic transport (original and metabolized) NJ

43. Aquacob-(III)-Alamin Uptake
   Aquacob(III)Alamin [extracellular space] => Aquacob(III)Alamin [cytosol]
   Evidence: PMID 14633777
   Note: IT Cobalamin is normally bound to a transcobalami (I-III). Uptake is normally via endocytoces (via lysosome). It is thought that the accobal is release from lysosome in unbounded form but references  are contradictory.

44. L-Arabinoase Extracellular Transport
   L-Arabinose [extracellular space] <=> L-Arabinose [cytosol]
   Evidence: PMID 12359133, 15234337, 2167807

45. L-Ascorbate Transport via Facilitated Diffusion
   L-Ascorbate [extracellular space] <=> L-Ascorbate [cytosol]
   Evidence: PMID 15705056, 3715892

46. L-Ascorbate Transport via Proton Symport
   Sodium [extracellular space] + L-Ascorbate [extracellular space] <=> Sodium [cytosol] + L-Ascorbate [cytosol]
   Genes: SLC23A2 or SLC23A1 or SLC23A2 or SLC23A1
   Evidence: PMID 10471399, 10556483, 10556521, 10631088, 15705056

47. Alpha-Tocotrienol (Vit. E) Transport, EC 3.6.3.14
   Alpha-Tocotrienol [extracellular space] => Alpha-Tocotrienol [cytosol]

48. Beta-Tocopherol (Vit. E) Transport
   Beta-Tocopherol [extracellular space] => Beta-Tocopherol [cytosol]

49. Benzoate Transport (Diffusion)
   Benzoate [extracellular space] <=> Benzoate [cytosol]

50. Beta-Carotene Transport via Diffusion
   Beta-Carotene [extracellular space] <=> Beta-Carotene [cytosol]
   Evidence: PMID 1503811

51. Transport of Xenobiotic
   (-)-Trans-Carveol [extracellular space] <=> (-)-Trans-Carveol [cytosol]
   Note: unknown mechanism, xenobiotic transport (original and metabolized) NJ

52. Calcitroic Acid Transport from Cytosol
   Calcitroic Acid (D3) [cytosol] => Calcitroic Acid (D3) [extracellular space]

53. Cys-Gly Transport in via Proton Symport
   2 H+ [extracellular space] + L-Cysteinylglycine [extracellular space] => 2 H+ [cytosol] + L-Cysteinylglycine [cytosol]
   Genes: SLC15A2
   Evidence: PMID 12905028

54. Choline, Sodium Symport
   Sodium [extracellular space] + Choline [extracellular space] <=> Sodium [cytosol] + Choline [cytosol]
   Genes: SLC5A7
   Evidence: PMID 11027560, 11068039, 12675135

55. Choline Uniport
   Choline [extracellular space] <=> Choline [cytosol]
   Genes: SLC22A2 or SLC22A5 or SLC22A2
   Evidence: PMID 12883891
   Note: SAB electrogenic, Na indepdendent & rev

56. Citrate Transport via Sodium Symport
   2 Sodium [extracellular space] + Citrate [extracellular space] <=> 2 Sodium [cytosol] + Citrate [cytosol]
   Genes: SLC13A2
   Evidence: PMID 8946005, 8967342

57. Active Transport
   H+ [extracellular space] + Citrate [extracellular space] <=> H+ [cytosol] + Citrate [cytosol]
   Evidence: PMID 10049700, 10574970, 11389679, 11557028, 11564694, 12824232, 12930836, 14574404, 16288981, 911815

58. Citrate Transport via Sodium Symport
   4 Sodium [extracellular space] + Citrate [extracellular space] <=> 4 Sodium [cytosol] + Citrate [cytosol]
   Genes: SLC13A5
   Evidence: PMID 12177002, 12445824

59. Transporter of Carbon Monoxide via Diffusion
   Carbon Monoxide [cytosol] <=> Carbon Monoxide [extracellular space]

60. Transport of Coumarin
   Coumarin [extracellular space] <=> Coumarin [cytosol]
   Note: unknown mechanism, related cyp P450 metabolism reactions NJ

61. Crmp Hs Transport
   Ceramide 1-Phosphate [cytosol] <=> Ceramide 1-Phosphate [extracellular space]
   Evidence: PMID 15585321
   Note: unknown mechanism for transport, may be vesicular/caveolar/other ... intracellular transport and extracellular export mechanisms must exist - see for example: PMID: 15585321 NJ

62. Cortisol Transport
   Cortisol [extracellular space] <=> Cortisol [cytosol]

63. Corticosterone Transport
   Corticosterone [extracellular space] <=> Corticosterone [cytosol]

64. Cytosine Transport via Faciliated Diffusion
   Cytosine [extracellular space] <=> Cytosine [cytosol]
   Genes: SLC29A2
   Evidence: PMID 12006583, 12838422

65. Chondroitin Sulfate A Transport, Golgi to Extracellular
   Chondroitin Sulfate A (GalNac4S-Glca) Proteoglycan [Golgi apparatus] => Chondroitin Sulfate A (GalNac4S-Glca) Proteoglycan [extracellular space]

66. Chondroitin Sulfate B Transport, Golgi to Extracellular
   Chondroitin Sulfate B / Dermatan Sulfate (Idoa2S-GalNac4S) Proteoglycan [Golgi apparatus] => Chondroitin Sulfate B / Dermatan Sulfate (Idoa2S-GalNac4S) Proteoglycan [extracellular space]

67. Chondroitin Sulfate C Transport, Golgi to Extracellular
   Chondroitin Sulfate C (GalNac6S-Glca) Proteoglycan [Golgi apparatus] => Chondroitin Sulfate C (GalNac6S-Glca) Proteoglycan [extracellular space]

68. Chondroitin Sulfate D Transport, Golgi to Extracellular
   Chondroitin Sulfate D (GlcNac6S-Glca2S) Proteoglycan [Golgi apparatus] => Chondroitin Sulfate D (GlcNac6S-Glca2S) Proteoglycan [extracellular space]

69. Chondroitin Sulfate E Transport, Golgi to Extracellular
   Chondroitin Sulfate E (GalNac4,6Dis-Glca) Proteoglycan [Golgi apparatus] => Chondroitin Sulfate E (GalNac4,6Dis-Glca) Proteoglycan [extracellular space]

70. Transport of Cyanide via Diffusion
   Hydrogen Cyanide [extracellular space] <=> Hydrogen Cyanide [cytosol]
   Note: assumed to be readily diffusible  MM

71. Cytidine Faciliated Transport in Cytosol
   Cytidine [extracellular space] <=> Cytidine [cytosol]
   Genes: SLC29A2 or SLC29A1
   Evidence: PMID 10722669, 12838422

72. Cytidine Transport in via Proton Symport, Reversible
   H+ [extracellular space] + Cytidine [extracellular space] <=> H+ [cytosol] + Cytidine [cytosol]
   Genes: SLC28A3

73. Cytidine Transport in via Sodium Symport
   Sodium [extracellular space] + Cytidine [extracellular space] => Sodium [cytosol] + Cytidine [cytosol]
   Genes: SLC28A1 or SLC28A1 or SLC28A3
   Evidence: PMID 12856181

74. D-3-Amino-Isobutyrate Transport
   D-3-Amino-Isobutanoate [cytosol] => D-3-Amino-Isobutanoate [extracellular space]

75. Deoxyadenosine Transport via Diffusion
   2-Deoxyadenosine [extracellular space] <=> 2-Deoxyadenosine [cytosol]
   Genes: SLC29A2
   Evidence: PMID 10899995

76. Diacylglycerol Transport
   Diglyceride [extracellular space] <=> Diglyceride [cytosol]

77. Deoxycytidine Transport via Diffusion
   Deoxycytidine [extracellular space] <=> Deoxycytidine [cytosol]
   Genes: SLC29A2
   Evidence: PMID 10899995

78. Debrisoquine Uniport
   Debrisoquine [extracellular space] <=> Debrisoquine [cytosol]
   Genes: SLC22A2 or SLC22A2
   Evidence: PMID 12827517, 12883891, 9187257
   Note: electrogenic, Na indepdendent & rev NJ

79. Deoyguanosine Transport via Diffusion
   Deoxyguanosine [extracellular space] <=> Deoxyguanosine [cytosol]
   Genes: SLC29A2
   Evidence: PMID 10899995

80. Dehydroascorbate Transport (Uniport)
   Dehydroascorbide [extracellular space] <=> Dehydroascorbide [cytosol]
   Genes: SLC2A3 or SLC2A1 or SLC2A4
   Evidence: PMID 10421229, 12750891, 15705056, 2656669, 3170580, 8504756, 9230074

81. Dheas Intracellular Transport
   3Beta-Hydroxyandrost-5-En-17-One 3-Sulfate [endoplasmic reticulum] <=> 3Beta-Hydroxyandrost-5-En-17-One 3-Sulfate [cytosol]
   Note: specific mechanism not known NJ

82. Dehydroepiandrosterone Sulfate Transport via Bicarbonate Antiport
   Bicarbonate [cytosol] + 3Beta-Hydroxyandrost-5-En-17-One 3-Sulfate [extracellular space] <=> Bicarbonate [extracellular space] + 3Beta-Hydroxyandrost-5-En-17-One 3-Sulfate [cytosol]
   Genes: SLCO2B1 or SLCO1A2 or SLCO1B3 or SLCO1B1
   Evidence: PMID 12507753, 9007731, 9334206

83. Organic Anion Transporter 5 Utilized Transport
   3Beta-Hydroxyandrost-5-En-17-One 3-Sulfate [extracellular space] <=> 3Beta-Hydroxyandrost-5-En-17-One 3-Sulfate [cytosol]
   Genes: SLC22A10
   Evidence: PMID 11023036, 12739169, 12856180, 12883891, 1554704, 18021224, 4553030, 793184, 8725559, 8781017

84. Dhea Transport by ABCa11
   H2O [cytosol] + ATP [cytosol] + 3Beta-Hydroxyandrost-5-En-17-One 3-Sulfate [cytosol] => H+ [cytosol] + ADP [cytosol] + Orthophosphate [cytosol] + 3Beta-Hydroxyandrost-5-En-17-One 3-Sulfate [extracellular space]
   Genes: ABCC11

85. Resistance-Nodulation-Cell Division (Rnd) Tcdb:2.A.60.1.5
   Bicarbonate [cytosol] + 3Beta-Hydroxyandrost-5-En-17-One 3-Sulfate [extracellular space] + Glutathionyl-Leuc4 [cytosol] => Bicarbonate [extracellular space] + 3Beta-Hydroxyandrost-5-En-17-One 3-Sulfate [cytosol] + Glutathionyl-Leuc4 [extracellular space]
   Genes: SLCO1B1
   Evidence: PMID 11076396, 14579113

86. Resistance-Nodulation-Cell Division (Rnd) Tcdb:2.A.60.1.14
   Bicarbonate [extracellular space] + Histamine [cytosol] + Glutathionyl-Leuc4 [extracellular space] => Bicarbonate [cytosol] + Histamine [extracellular space] + Glutathionyl-Leuc4 [cytosol]
   Genes: SLCO1A2
   Evidence: PMID 14579113

87. ATP-Binding Cassette (ABC) Tcdb:3.A.1.208.15, EC 2.3.1.86
   H2O [cytosol] + ATP [cytosol] + Glutathionyl-Leuc4 [cytosol] => H+ [cytosol] + ADP [cytosol] + Orthophosphate [cytosol] + Glutathionyl-Leuc4 [extracellular space]
   Genes: ABCC5
   Evidence: PMID 16858612

88. Resistance-Nodulation-Cell Division (Rnd) Tcdb:2.A.60.1.14
   Bicarbonate [extracellular space] + Norepinephrine [cytosol] + Glutathionyl-Leuc4 [extracellular space] => Bicarbonate [cytosol] + Norepinephrine [extracellular space] + Glutathionyl-Leuc4 [cytosol]
   Genes: SLCO1A2
   Evidence: PMID 14579113

89. Resistance-Nodulation-Cell Division (Rnd) Tcdb:2.A.60.1.14
   Bicarbonate [cytosol] + Cholate [extracellular space] + Glutathionyl-Leuc4 [cytosol] => Bicarbonate [extracellular space] + Cholate [cytosol] + Glutathionyl-Leuc4 [extracellular space]
   Genes: SLCO1A2
   Evidence: PMID 11076394, 11076396, 14579113

90. Resistance-Nodulation-Cell Division (Rnd) Tcdb:2.A.60.1.14
   Bicarbonate [extracellular space] + Serotonin [cytosol] + Glutathionyl-Leuc4 [extracellular space] => Bicarbonate [cytosol] + Serotonin [extracellular space] + Glutathionyl-Leuc4 [cytosol]
   Genes: SLCO1A2
   Evidence: PMID 14579113

91. Resistance-Nodulation-Cell Division (Rnd) Tcdb:2.A.60.1.14
   Bicarbonate [cytosol] + Glycocholate [extracellular space] + Glutathionyl-Leuc4 [cytosol] => Bicarbonate [extracellular space] + Glycocholate [cytosol] + Glutathionyl-Leuc4 [extracellular space]
   Genes: SLCO1A2
   Evidence: PMID 11076394, 11076396, 14579113

92. Resistance-Nodulation-Cell Division (Rnd) Tcdb:2.A.60.1.14
   Bicarbonate [extracellular space] + Acetylcholine [cytosol] + Glutathionyl-Leuc4 [extracellular space] => Bicarbonate [cytosol] + Acetylcholine [extracellular space] + Glutathionyl-Leuc4 [cytosol]
   Genes: SLCO1A2
   Evidence: PMID 14579113

93. Resistance-Nodulation-Cell Division (Rnd) Tcdb:2.A.60.1.14
   Bicarbonate [cytosol] + Chenodeoxycholate [extracellular space] + Glutathionyl-Leuc4 [cytosol] => Bicarbonate [extracellular space] + Chenodeoxycholate [cytosol] + Glutathionyl-Leuc4 [extracellular space]
   Genes: SLCO1A2
   Evidence: PMID 11076394, 11076396, 14579113

94. ATP-Binding Cassette (ABC) Tcdb:3.A.1.208.2
   H2O [cytosol] + ATP [cytosol] + Chenodeoxycholate [cytosol] => H+ [cytosol] + ADP [cytosol] + Orthophosphate [cytosol] + Chenodeoxycholate [extracellular space]
   Genes: ABCC2
   Evidence: PMID 14716480, 15209530, 15297262

95. Glycoside-Pentoside-Hexuronide (Gph):Cation Symporter Tcdb:2.A.28.1.1
   2 Sodium [extracellular space] + Chenodeoxycholate [extracellular space] => 2 Sodium [cytosol] + Chenodeoxycholate [cytosol]
   Genes: SLC10A1
   Evidence: PMID 11076396, 11819755, 17404808, 6384004

96. Formation of Sulfochenodeoxycholate
   3'-Phosphoadenylyl Sulfate + Chenodeoxycholate => H+ + Adenosine 3,5-Bismonophosphate + Sulfochenodeoxycholate  (cytosol)
   Genes: SULT2A1
   Evidence: PMID 19131563, 16949895

97. Transport of Bile Acid, Sulfochenodeoxycholate, Active Transport
   H2O [cytosol] + ATP [cytosol] + Sulfochenodeoxycholate [cytosol] => H+ [cytosol] + ADP [cytosol] + Orthophosphate [cytosol] + Sulfochenodeoxycholate [extracellular space]
   Genes: ABCC3 or ABCC3 or ABCC3 or ABCC4 or ABCC2 or ABCG2
   Evidence: PMID 19498215

98. Glycoside-Pentoside-Hexuronide (Gph):Cation Symporter Tcdb:2.A.28.1.1
   2 Sodium [extracellular space] + Sulfochenodeoxycholate [extracellular space] => 2 Sodium [cytosol] + Sulfochenodeoxycholate [cytosol]
   Genes: SLC10A1
   Evidence: PMID 11076396, 11819755, 17404808, 6384004

99. Chenodeoxycholic acid 3-sulfate transport via bicarbonate countertransport
   Bicarbonate [cytosol] + Sulfochenodeoxycholate [extracellular space] <=> Bicarbonate [extracellular space] + Sulfochenodeoxycholate [cytosol]
   Genes: SLCO1B3 or SLCO1B1
   Evidence: PMID 19131563
   Note: Sulfated bile acids are taken up by OATP family transporters into hepatocytes.

100. Bicarbonate Transport (Na/Hco3 1:2 Symport)
   2 Bicarbonate [extracellular space] + Sodium [extracellular space] <=> 2 Bicarbonate [cytosol] + Sodium [cytosol]
   Genes: SLC4A5 or SLC4A4 or SLC4A5 or SLC4A5 or SLC4A5
   Evidence: PMID 14722772

101. Bilirubin Beta-Diglucuronide Transport via Bicarbonate Antiport
   Bicarbonate [cytosol] + Bis(Beta-Glucosyluronate)Bilirubin [extracellular space] <=> Bicarbonate [extracellular space] + Bis(Beta-Glucosyluronate)Bilirubin [cytosol]
   Genes: SLCO1B1
   Evidence: PMID 10358072, 12507753, 9334206

102. Bilirubin Beta-Diglucuronide Transport Mdr
   H2O [cytosol] + ATP [cytosol] + Bis(Beta-Glucosyluronate)Bilirubin [cytosol] => H+ [cytosol] + ADP [cytosol] + Orthophosphate [cytosol] + Bis(Beta-Glucosyluronate)Bilirubin [extracellular space]
   Genes: ABCC1 or ABCC2 or ABCC3

103. Resistance-Nodulation-Cell Division (Rnd) Tcdb:2.A.60.1.5
   Bicarbonate [cytosol] + Bis(Beta-Glucosyluronate)Bilirubin [extracellular space] + Reduced Glutathione [cytosol] <=> Bicarbonate [extracellular space] + Bis(Beta-Glucosyluronate)Bilirubin [cytosol] + Reduced Glutathione [extracellular space]
   Genes: SLCO1B1
   Evidence: PMID 11076394, 11076396, 14579113

104. Organic Anion Transporter 5 Utilized Transport
   Bis(Beta-Glucosyluronate)Bilirubin [extracellular space] <=> Bis(Beta-Glucosyluronate)Bilirubin [cytosol]
   Genes: SLC22A10
   Evidence: PMID 11023036, 12739169, 12856180, 12883891, 1554704, 18021224, 4553030, 793184, 8725559, 8781017

105. Resistance-Nodulation-Cell Division (Rnd) Tcdb:2.A.60.1.14
   Bicarbonate [cytosol] + Cholate [extracellular space] + Reduced Glutathione [cytosol] <=> Bicarbonate [extracellular space] + Cholate [cytosol] + Reduced Glutathione [extracellular space]
   Genes: SLCO1A2
   Evidence: PMID 11076394, 11076396, 14579113

106. Cholate Transport via Bicarbonate Antiport
   Bicarbonate [cytosol] + Cholate [extracellular space] <=> Bicarbonate [extracellular space] + Cholate [cytosol]
   Genes: SLCO1A2 or SLCO1B1
   Evidence: PMID 12507753, 9007731, 9334206

107. ABC Bile Acid Transporter, EC 2.7.7.15
   H2O [cytosol] + ATP [cytosol] + Cholate [cytosol] => H+ [cytosol] + ADP [cytosol] + Orthophosphate [cytosol] + Cholate [extracellular space]
   Genes: ABCC3 or ABCB11 or ABCC3 or ABCC3
   Evidence: PMID 9738950, 9806540, 9813153
   Note: for bile acid secretion into bile NJ

108. Cholate Transport via Sodium Symport
   2 Sodium [extracellular space] + Cholate [extracellular space] => 2 Sodium [cytosol] + Cholate [cytosol]
   Genes: SLC10A1 or SLC10A2
   Evidence: PMID 12851823, 7592981, 8132774, 9109432
   Note: electrogenic uptake NJ

109. Resistance-Nodulation-Cell Division (Rnd) Tcdb:2.A.60.1.14
   Bicarbonate [cytosol] + Cholate [extracellular space] + 1-(S-Glutathionyl)-2,4-Dinitrobenzene [cytosol] => Bicarbonate [extracellular space] + Cholate [cytosol] + 1-(S-Glutathionyl)-2,4-Dinitrobenzene [extracellular space]
   Genes: SLCO1A2
   Evidence: PMID 11076394, 11076396, 14579113

110. Resistance-Nodulation-Cell Division (Rnd) Tcdb:2.A.60.1.14
   Bicarbonate [extracellular space] + Histamine [cytosol] + 1-(S-Glutathionyl)-2,4-Dinitrobenzene [extracellular space] => Bicarbonate [cytosol] + Histamine [extracellular space] + 1-(S-Glutathionyl)-2,4-Dinitrobenzene [cytosol]
   Genes: SLCO1A2
   Evidence: PMID 14579113

111. ATP-Binding Cassette (ABC) Tcdb:3.A.1.208.15, EC 2.3.1.86
   H2O [cytosol] + ATP [cytosol] + 1-(S-Glutathionyl)-2,4-Dinitrobenzene [cytosol] => H+ [cytosol] + ADP [cytosol] + Orthophosphate [cytosol] + 1-(S-Glutathionyl)-2,4-Dinitrobenzene [extracellular space]
   Genes: ABCC5
   Evidence: PMID 16858612

112. Resistance-Nodulation-Cell Division (Rnd) Tcdb:2.A.60.1.14
   Bicarbonate [extracellular space] + Norepinephrine [cytosol] + 1-(S-Glutathionyl)-2,4-Dinitrobenzene [extracellular space] => Bicarbonate [cytosol] + Norepinephrine [extracellular space] + 1-(S-Glutathionyl)-2,4-Dinitrobenzene [cytosol]
   Genes: SLCO1A2
   Evidence: PMID 14579113

113. Resistance-Nodulation-Cell Division (Rnd) Tcdb:2.A.60.1.14
   Bicarbonate [cytosol] + Glycocholate [extracellular space] + 1-(S-Glutathionyl)-2,4-Dinitrobenzene [cytosol] => Bicarbonate [extracellular space] + Glycocholate [cytosol] + 1-(S-Glutathionyl)-2,4-Dinitrobenzene [extracellular space]
   Genes: SLCO1A2
   Evidence: PMID 11076394, 11076396, 14579113

114. Resistance-Nodulation-Cell Division (Rnd) Tcdb:2.A.60.1.14
   Bicarbonate [extracellular space] + Serotonin [cytosol] + 1-(S-Glutathionyl)-2,4-Dinitrobenzene [extracellular space] => Bicarbonate [cytosol] + Serotonin [extracellular space] + 1-(S-Glutathionyl)-2,4-Dinitrobenzene [cytosol]
   Genes: SLCO1A2
   Evidence: PMID 14579113

115. Resistance-Nodulation-Cell Division (Rnd) Tcdb:2.A.60.1.14
   Bicarbonate [cytosol] + Chenodeoxycholate [extracellular space] + 1-(S-Glutathionyl)-2,4-Dinitrobenzene [cytosol] => Bicarbonate [extracellular space] + Chenodeoxycholate [cytosol] + 1-(S-Glutathionyl)-2,4-Dinitrobenzene [extracellular space]
   Genes: SLCO1A2
   Evidence: PMID 11076394, 11076396, 14579113

116. Resistance-Nodulation-Cell Division (Rnd) Tcdb:2.A.60.1.14
   Bicarbonate [extracellular space] + Acetylcholine [cytosol] + 1-(S-Glutathionyl)-2,4-Dinitrobenzene [extracellular space] => Bicarbonate [cytosol] + Acetylcholine [extracellular space] + 1-(S-Glutathionyl)-2,4-Dinitrobenzene [cytosol]
   Genes: SLCO1A2
   Evidence: PMID 14579113

117. Resistance-Nodulation-Cell Division (Rnd) Tcdb:2.A.60.1.14
   Bicarbonate [cytosol] + Taurocholic acid [extracellular space] + 1-(S-Glutathionyl)-2,4-Dinitrobenzene [cytosol] => Bicarbonate [extracellular space] + Taurocholic acid [cytosol] + 1-(S-Glutathionyl)-2,4-Dinitrobenzene [extracellular space]
   Genes: SLCO1A2
   Evidence: PMID 11076394, 11076396, 14579113

118. Resistance-Nodulation-Cell Division (Rnd) Tcdb:2.A.60.1.14
   Bicarbonate [extracellular space] + Dopamine [cytosol] + 1-(S-Glutathionyl)-2,4-Dinitrobenzene [extracellular space] => Bicarbonate [cytosol] + Dopamine [extracellular space] + 1-(S-Glutathionyl)-2,4-Dinitrobenzene [cytosol]
   Genes: SLCO1A2
   Evidence: PMID 14579113

119. Resistance-Nodulation-Cell Division (Rnd) Tcdb:2.A.60.1.14
   Bicarbonate [cytosol] + Taurochenodeoxycholate [extracellular space] + 1-(S-Glutathionyl)-2,4-Dinitrobenzene [cytosol] => Bicarbonate [extracellular space] + Taurochenodeoxycholate [cytosol] + 1-(S-Glutathionyl)-2,4-Dinitrobenzene [extracellular space]
   Genes: SLCO1A2
   Evidence: PMID 11076394, 11076396, 14579113

120. Bilirubin Monoglucuronide Transport via Bicarbonate Antiport
   Bicarbonate [cytosol] + Mono(Glucosyluronic Acid)Bilirubin [extracellular space] <=> Bicarbonate [extracellular space] + Mono(Glucosyluronic Acid)Bilirubin [cytosol]
   Genes: SLCO1B1 or SLCO1B3
   Evidence: PMID 10358072, 12507753, 9334206

121. Bilirubin Monoglucuronide Transport Mdr
   H2O [cytosol] + ATP [cytosol] + Mono(Glucosyluronic Acid)Bilirubin [cytosol] => H+ [cytosol] + ADP [cytosol] + Orthophosphate [cytosol] + Mono(Glucosyluronic Acid)Bilirubin [extracellular space]
   Genes: ABCC1

122. Resistance-Nodulation-Cell Division (Rnd) Tcdb:2.A.60.1.5
   Bicarbonate [cytosol] + Mono(Glucosyluronic Acid)Bilirubin [extracellular space] + Reduced Glutathione [cytosol] <=> Bicarbonate [extracellular space] + Mono(Glucosyluronic Acid)Bilirubin [cytosol] + Reduced Glutathione [extracellular space]
   Genes: SLCO1B1
   Evidence: PMID 11076394, 11076396, 14579113

123. Organic Anion Transporter 5 Utilized Transport
   Mono(Glucosyluronic Acid)Bilirubin [extracellular space] <=> Mono(Glucosyluronic Acid)Bilirubin [cytosol]
   Genes: SLC22A10
   Evidence: PMID 11023036, 12739169, 12856180, 12883891, 1554704, 18021224, 4553030, 793184, 8725559, 8781017

124. Resistance-Nodulation-Cell Division (Rnd) Tcdb:2.A.60.1.14
   Bicarbonate [cytosol] + Reduced Glutathione [cytosol] + Glycocholate [extracellular space] <=> Bicarbonate [extracellular space] + Reduced Glutathione [extracellular space] + Glycocholate [cytosol]
   Genes: SLCO1A2
   Evidence: PMID 11076394, 11076396, 14579113

125. Glycocholate Transport via Bicarbonate Antiport
   Bicarbonate [cytosol] + Glycocholate [extracellular space] <=> Bicarbonate [extracellular space] + Glycocholate [cytosol]
   Genes: SLCO1A2 or SLCO1B3 or SLCO1B1
   Evidence: PMID 12507753, 9007731, 9334206

126. Bile Acid Intracellular Transport
   Glycocholate [extracellular space] <=> Glycocholate [cytosol]
   Note: unknown mechanism, however bile acids need to be secreted out of the cell NJ

127. ABC Bile Acid Transporter
   H2O [cytosol] + ATP [cytosol] + Glycocholate [cytosol] => H+ [cytosol] + ADP [cytosol] + Orthophosphate [cytosol] + Glycocholate [extracellular space]
   Genes: ABCC3 or ABCB11 or ABCC3 or ABCC3 or ABCC11
   Evidence: PMID 9738950, 9806540, 9813153
   Note: for bile acid secretion into bile NJ

128. Glycocholate Transport via Sodium Symport
   2 Sodium [extracellular space] + Glycocholate [extracellular space] => 2 Sodium [cytosol] + Glycocholate [cytosol]
   Genes: SLC10A1 or SLC10A2
   Evidence: PMID 12851823, 7592981, 8132774, 9109432
   Note: electrogenic uptake NJ

129. Na (+)Bile Acid Symporter Active Transport
   Glycocholate [extracellular space] + Lepidimoide [extracellular space] => Glycocholate [cytosol] + Lepidimoide [cytosol]
   Genes: SLC10A1
   Evidence: PMID 15975683

130. Glycoside-Pentoside-Hexuronide (Gph):Cation Symporter Tcdb:2.A.28.1.1
   Sodium [extracellular space] + Glycocholate [extracellular space] => Sodium [cytosol] + Glycocholate [cytosol]
   Genes: SLC10A1
   Evidence: PMID 15297262

131. Resistance-Nodulation-Cell Division (Rnd) Tcdb:2.A.60.1.14
   Bicarbonate [cytosol] + Glycocholate [extracellular space] + S-Glutathionyl-Ethacrynic-Acid [cytosol] => Bicarbonate [extracellular space] + Glycocholate [cytosol] + S-Glutathionyl-Ethacrynic-Acid [extracellular space]
   Genes: SLCO1A2
   Evidence: PMID 11076394, 11076396, 14579113

132. Resistance-Nodulation-Cell Division (Rnd) Tcdb:2.A.60.1.14
   Bicarbonate [extracellular space] + Histamine [cytosol] + S-Glutathionyl-Ethacrynic-Acid [extracellular space] => Bicarbonate [cytosol] + Histamine [extracellular space] + S-Glutathionyl-Ethacrynic-Acid [cytosol]
   Genes: SLCO1A2
   Evidence: PMID 14579113

133. ATP-Binding Cassette (ABC) Tcdb:3.A.1.208.15, EC 2.3.1.86
   H2O [cytosol] + ATP [cytosol] + S-Glutathionyl-Ethacrynic-Acid [cytosol] => H+ [cytosol] + ADP [cytosol] + Orthophosphate [cytosol] + S-Glutathionyl-Ethacrynic-Acid [extracellular space]
   Genes: ABCC5
   Evidence: PMID 16858612

134. Resistance-Nodulation-Cell Division (Rnd) Tcdb:2.A.60.1.14
   Bicarbonate [extracellular space] + Norepinephrine [cytosol] + S-Glutathionyl-Ethacrynic-Acid [extracellular space] => Bicarbonate [cytosol] + Norepinephrine [extracellular space] + S-Glutathionyl-Ethacrynic-Acid [cytosol]
   Genes: SLCO1A2
   Evidence: PMID 14579113

135. Resistance-Nodulation-Cell Division (Rnd) Tcdb:2.A.60.1.14
   Bicarbonate [cytosol] + Cholate [extracellular space] + S-Glutathionyl-Ethacrynic-Acid [cytosol] => Bicarbonate [extracellular space] + Cholate [cytosol] + S-Glutathionyl-Ethacrynic-Acid [extracellular space]
   Genes: SLCO1A2
   Evidence: PMID 11076394, 11076396, 14579113

136. Resistance-Nodulation-Cell Division (Rnd) Tcdb:2.A.60.1.14
   Bicarbonate [extracellular space] + Serotonin [cytosol] + S-Glutathionyl-Ethacrynic-Acid [extracellular space] => Bicarbonate [cytosol] + Serotonin [extracellular space] + S-Glutathionyl-Ethacrynic-Acid [cytosol]
   Genes: SLCO1A2
   Evidence: PMID 14579113

137. Resistance-Nodulation-Cell Division (Rnd) Tcdb:2.A.60.1.14
   Bicarbonate [cytosol] + Chenodeoxycholate [extracellular space] + S-Glutathionyl-Ethacrynic-Acid [cytosol] => Bicarbonate [extracellular space] + Chenodeoxycholate [cytosol] + S-Glutathionyl-Ethacrynic-Acid [extracellular space]
   Genes: SLCO1A2
   Evidence: PMID 11076394, 11076396, 14579113

138. Resistance-Nodulation-Cell Division (Rnd) Tcdb:2.A.60.1.14
   Bicarbonate [extracellular space] + Acetylcholine [cytosol] + S-Glutathionyl-Ethacrynic-Acid [extracellular space] => Bicarbonate [cytosol] + Acetylcholine [extracellular space] + S-Glutathionyl-Ethacrynic-Acid [cytosol]
   Genes: SLCO1A2
   Evidence: PMID 14579113

139. Resistance-Nodulation-Cell Division (Rnd) Tcdb:2.A.60.1.14
   Bicarbonate [cytosol] + Taurocholic acid [extracellular space] + S-Glutathionyl-Ethacrynic-Acid [cytosol] => Bicarbonate [extracellular space] + Taurocholic acid [cytosol] + S-Glutathionyl-Ethacrynic-Acid [extracellular space]
   Genes: SLCO1A2
   Evidence: PMID 11076394, 11076396, 14579113

140. Resistance-Nodulation-Cell Division (Rnd) Tcdb:2.A.60.1.14
   Bicarbonate [extracellular space] + Dopamine [cytosol] + S-Glutathionyl-Ethacrynic-Acid [extracellular space] => Bicarbonate [cytosol] + Dopamine [extracellular space] + S-Glutathionyl-Ethacrynic-Acid [cytosol]
   Genes: SLCO1A2
   Evidence: PMID 14579113

141. Resistance-Nodulation-Cell Division (Rnd) Tcdb:2.A.60.1.14
   Bicarbonate [cytosol] + Taurochenodeoxycholate [extracellular space] + S-Glutathionyl-Ethacrynic-Acid [cytosol] => Bicarbonate [extracellular space] + Taurochenodeoxycholate [cytosol] + S-Glutathionyl-Ethacrynic-Acid [extracellular space]
   Genes: SLCO1A2
   Evidence: PMID 11076394, 11076396, 14579113

142. Bilirubin Transport via Bicarbonate Antiport
   Bicarbonate [cytosol] + Bilirubin [extracellular space] <=> Bicarbonate [extracellular space] + Bilirubin [cytosol]
   Genes: SLCO1B1
   Evidence: PMID 10358072, 12507753, 9334206

143. Resistance-Nodulation-Cell Division (Rnd) Tcdb:2.A.60.1.14
   Bicarbonate [cytosol] + Bilirubin [extracellular space] + Reduced Glutathione [cytosol] <=> Bicarbonate [extracellular space] + Bilirubin [cytosol] + Reduced Glutathione [extracellular space]
   Genes: SLCO1A2
   Evidence: PMID 11076394, 11076396, 14579113

144. Resistance-Nodulation-Cell Division (Rnd) Tcdb:2.A.60.1.14
   Bicarbonate [cytosol] + Reduced Glutathione [cytosol] + Taurocholic acid [extracellular space] <=> Bicarbonate [extracellular space] + Reduced Glutathione [extracellular space] + Taurocholic acid [cytosol]
   Genes: SLCO1A2
   Evidence: PMID 11076394, 11076396, 14579113

145. Resistance-Nodulation-Cell Division (Rnd) Tcdb:2.A.60.1.14
   Bicarbonate [cytosol] + Reduced Glutathione [cytosol] + Taurochenodeoxycholate [extracellular space] <=> Bicarbonate [extracellular space] + Reduced Glutathione [extracellular space] + Taurochenodeoxycholate [cytosol]
   Genes: SLCO1A2
   Evidence: PMID 11076394, 11076396, 14579113